Candidate Homo sapiens genes, from OCR of the figure and alias matching: C3, C5, IL6, PRL

Caption: Initiating phase and innate immune activation in GM. Ductal rupture leads to the release of DAMPs, which activates the complement alternative pathway, generating C3a and C5a. These anaphylatoxins can be delivered via exosomes to amplify signaling. C5a potently recruits and activates neutrophils via its receptor C5aR1, promoting NETs release and exacerbating tissue damage. C5a/C3a also activates macrophages, which, driven by IFN-γ from sources such as NK cells, polarize into a pro-inflammatory M1 phenotype. M1 macrophages secrete IL-1β, IL-6, and TNF-α, further recruiting neutrophils and releasing toxic mediators like ROS that directly damage tissue. HPRL activates NK cells by binding to its receptor; the IFN-γ secreted by these cells drives M1 polarization, while the inflammatory milieu generated by M1 cells can in turn enhance NK cell activity, forming a positive feedback loop that exacerbates early inflammation. Persistent tissue injury leads to the release of new DAMPs, maintaining and amplifying this inflammatory cascade. Created with Figdraw.com
Paper: Granulomatous mastitis: from localized inflammation to systemic immune-mediated disorder. Yingying Dong, et al. Front Med (Lausanne). 2026 Feb 27;13(NA). PMC12983402, F1
Pathway figure: Initiating phase and innate immune activation in GM
